Type: synthetic organic

Targets:
- cyclin dependent kinase 4 [CDK4] (inhibitor, inhibition; pIC50 8.7; human)
- cyclin dependent kinase 6 [CDK6] (inhibitor, inhibition; pIC50 9.0; human)

Ligand: inixaciclib